Curated chemical-gene interactions, Comparative Toxicogenomics Database
Organism: Rattus norvegicus

The compound results in increased activity of protein:
- Nr1i2 (PMID 27732639)

Interactions in context:
- the compound inhibits the reaction [Fructose results in increased expression of IL18 mRNA] (PMID 18504504)
- the compound inhibits the reaction [Fructose results in increased expression of IL18 protein] (PMID 18504504)

Effects on cell and tissue processes:
- the compound results in increased glomerular filtration, in Kidney Glomerulus (PMID 2931282)
- the compound results in increased negative regulation of cell population proliferation, in Kidney, Epithelial Cells, Cell Line (PMID 32522578)
- [the compound co-treated with Metoprolol] results in decreased regulation of blood pressure, in Blood Vessels (PMID 2931282)
- the compound results in decreased regulation of blood pressure, in Cardiovascular System (PMID 9179393)
- the compound results in decreased regulation of blood pressure, in Blood Vessels (PMID 2931282)
- the compound results in increased regulation of heart rate, in Heart (PMID 2931282)
- the compound results in increased renal sodium excretion, in Urine (PMID 2931282)
- the compound affects response to xenobiotic stimulus, in Microsomes, Liver (PMID 39643151)
- [the compound affects response to xenobiotic stimulus] which affects the metabolism of Rivaroxaban, in Microsomes, Liver (PMID 39643151)
- the compound results in increased vasodilation, in Kidney, Blood Vessels (PMID 2931282)

Compound: Felodipine (MeSH D015736)
